4-methylamino-L-phenylalanine (cpd39513) in ModelSEED biochemistry

formula C10H14N2O2, charge 0; SMILES CNc1ccc(C[C@H]([NH3+])C(=O)[O-])cc1; InChIKey XWDFHSRKLQGCDB-VIFPVBQESA-N

Synonyms: MMPAPA

ChEBI 176804

Formed in:
- S-Adenosyl-L-methionine + p-Aminophenylalanine <=> S-Adenosyl-homocysteine + H+ + 4-methylamino-L-phenylalanine (rxn56434)
Consumed in:
- S-Adenosyl-L-methionine + 4-methylamino-L-phenylalanine <=> S-Adenosyl-homocysteine + H+ + 4-Dimethylamino-L-phenylalanine (rxn56435)